Organism: Anaeromyxobacter dehalogenans (strain 2CP-C)

Sub-pathway: UDP from UMP (UMPK route)
Step 1 of 1: Uridylate kinase, gene pyrH (Adeh_0280), UniProt Q2IMM2, EC 2.7.4.22
  UMP + ATP = UDP + ADP [RHEA:24400]
  Regulation: Inhibited by UTP.
  Location: Cytoplasm
  Evidence for the pathway: by sequence model

Sub-pathway: CTP from UDP
Step 2 of 2: CTP synthase, gene pyrG (Adeh_4174), UniProt Q2IH81, EC 6.3.4.2
  UTP + L-glutamine + ATP + H2O = CTP + L-glutamate + ADP + phosphate + 2 H(+) [RHEA:26426]
  L-glutamine + H2O = L-glutamate + NH4(+) [RHEA:15889]
  UTP + NH4(+) + ATP = CTP + ADP + phosphate + 2 H(+) [RHEA:16597]
  Regulation: Allosterically activated by GTP, when glutamine is the substrate; GTP has no effect on the reaction when ammonia is the substrate. The allosteric effector GTP functions by stabilizing the protein conformation that binds the tetrahedral intermediate(s) formed during glutamine hydrolysis. Inhibited by the product CTP, via allosteric rather than competitive inhibition.
  Evidence for the pathway: by sequence model

Pathway: CTP biosynthesis via de novo pathway (pyrimidine metabolism) in Anaeromyxobacter dehalogenans (strain 2CP-C).
